# Pill Rolling Tremor
Organism: Homo sapiens
Source: DisGeNet, disease

Members (9):
- ACHE, ADORA2A, ADRB2, ATP7A, CHRM4, CYP2D6, HTR1A, SCN8A, TRH